TPA's role in acute cocaine-induced neuronal signaling
Tissue plasminogen activator modulates the cellular and behavioral response to cocaine. Rajani Maiya, et al. Proc Natl Acad Sci U S A. 2009 Feb 10;106(6):1983-1988. PMC2644150, Fig. 7

Schematic representation of tPA's role in acute cocaine-induced neuronal signaling. Signaling events modulated by tPA in the amygdala are indicated by black arrows, and those that occur in the NAc are indicated by red arrows. Components of the signaling pathway hypothesized to be altered in tPA−/− mice are shaded in gray. In the amygdala, acute cocaine exposure increases extracellular tPA activity in a CRF-dependent manner. tPA released into the extracellular space is hypothesized to modulate DA D1 receptor-mediated signaling to activate IEGs. In the NAc, tPA may modulate signaling through both D1 and NMDAR to modulate IEG expression. In the absence of tPA, cocaine-induced IEG expression is attenuated, thereby suggesting that tPA is an important component of the signaling cascade modulating cocaine-induced neuroadaptation.

Automatic matches of the figure's words to Homo sapiens gene names (unchecked): MAPK3, MAPK1, GRIN3A, GRIN2B, GRIN1, EIF2AK3, GRIN3B, GRIN2D, CREB3L3, CREB5, PPP1R1B, GRIN2C, FOS, CREB3L4, ATF2, CREM, CREB1, ATF1, CREB3L2, GRIN2A, CREB3, CREB3L1, EGR1
